Curated chemical-gene interactions, Comparative Toxicogenomics Database
Organism: Cricetinae

Interactions in context:
- the compound inhibits the reaction [EGF protein results in increased phosphorylation of RPS6KB1 protein] (PMID 11959800)
- the compound inhibits the reaction [Histamine results in increased phosphorylation of RPS6KB1 protein] (PMID 11959800)

Compound: Sirolimus (MeSH D020123)
